MNXR183579: acyl-lipid omega-3 desaturase (cytochrome b5)

Reaction: 2 FERRICYTOCHROME-B5 + 1-[(9Z,12Z,15Z)-octadecatrienoyl]-2-[(9Z)-octadecenoyl]-sn-glycero-3-phosphocholine + 2 H2O = 2 FERROCYTOCHROME-B5 + O2 + 1-(9Z,12Z-octadecadienoyl)-2-(9Z-octadecenoyl)-sn-glycero-3-phosphocholine
Not balanced or not checked.
EC numbers: 1.14.19.25 (acyl-lipid omega-3 desaturase (cytochrome b5))

The same reaction in each source database:
- ModelSEED rxn40623: O2 + 2 H+ + 1-18:2-2-18:1-phosphatidylcholine + 2 FERROCYTOCHROME-B5 = 2 H2O + 1-18:3-2-18:1-phosphatidylcholine + 2 FERRICYTOCHROME-B5
